# compound 28 [Heitel et al., 2019]
Type: synthetic organic

Targets:
Retinoid X receptor-α [RXRA] (agonist; pKd 7.0; human; PMID 30783504)
Retinoid X receptor-α [RXRA] (agonist; pEC50 6.6; human; PMID 30783504)
Retinoid X receptor-β [RXRB] (agonist; pEC50 6.5; human; PMID 30783504)
Retinoid X receptor-γ [RXRG] (agonist; pEC50 5.8; human; PMID 30783504)